Reaction: sucrose (MNXM1104180) + A (MNXM35) = AH2 (MNXM1105763) + 3-dehydro-alpha-D-glucosyl beta-D-fructofuranoside (MNXM2937)
Not balanced or not checked.
Compounds:
- sucrose (MNXM1104180; chebi:17992), C12H22O11, charge 0, SMILES OC[C@H]1O[C@@](CO)(O[C@H]2O[C@H](CO)[C@@H](O)[C@H](O)[C@H]2O)[C@@H](O)[C@@H]1O
- A (MNXM35; chebi:13193), H4*, charge 0, SMILES [H][*]([H])([H])[H]
- AH2 (MNXM1105763; chebi:17499), H4*, charge 0, SMILES [H][*]([H])([H])[H]
- 3-dehydro-alpha-D-glucosyl beta-D-fructofuranoside (MNXM2937; chebi:17429), C12H20O11, charge 0, SMILES O=C1[C@@H](O)[C@@H](O[C@]2(CO)O[C@H](CO)[C@@H](O)[C@@H]2O)O[C@H](CO)[C@H]1O

The same reaction in each source database:
- Rhea: sucrose + A = 3-dehydro-alpha-D-glucosyl beta-D-fructofuranoside + AH2

Names: glucoside 3-dehydrogenase (acceptor)
EC numbers: 1.1.99.13 (glucoside 3-dehydrogenase (acceptor))
Source identifiers: Rhea 16589
MetaNetX MNXR189402
